Wbp5: innate immunity interactions
Curated in InnateDB. Organism: Mus musculus.

- Stat4 interacts with Wbp5 (transcriptional regulation; Wbp5 dna). chromatin immunoprecipitation array, CD4-positive helper T cell, PMID 19710469